Organism: Homo sapiens

Regulation collected from pathway and interaction resources:
1. Binding partners, no direction known: CTIF [HINT, HuRI; PMID 33961781]; DDX19A [HINT, HPRD, HuRI, IntAct, SPIKE; PMID 33961781, 16189514, 25416956, 31515488, 17145710]; DDX19B [HINT, HuRI, IntAct; PMID 23804756, 33961781, 25416956, 31515488, 32296183]; EIF3G [HINT, HuRI; PMID 23804756]; HDAC4 [InnateDB, IntAct, Lit-BM-17; PMID 21988832]; HGS [HINT, HPRD, HuRI, IntAct, SPIKE; PMID 26871637, 16189514, 25416956, 31515488, 32296183, 17145710]; [this gene product] [HINT, IntAct; PMID 23286197, 23804756]; SLBP [HINT, IntAct; PMID 23286197, 23804756]; UBQLN4 [HPRD, SPIKE; PMID 16713569, 17145710]

Intercellular roles and location: intracellular

Target: MIF4GD
Identifier: A9UHW6
Protein name: MIF4G domain-containing protein